MNXR130617: protein-N(pi)-phosphohistidine--D-glucose phosphotransferase

Reaction: alpha-Methyl-D-glucopyranoside 6-phosphate + Protein histidine = Protein N-phosphohistidine + methyl alpha-D-glucopyranoside
Not balanced or not checked.
Compounds:
- alpha-Methyl-D-glucopyranoside 6-phosphate (MNXM166971; sabiorkM:26705)
- Protein histidine (MNXM3704; keggC:C00615), C7H8N4O2*2, charge 0, SMILES [*]NC(=O)[C@H](CC1=CNC=N1)NC([*])=O
- Protein N-phosphohistidine (MNXM730390; sabiorkM:1370), C7H9N4O5P*2, charge 0, SMILES [*]NC(=O)C(CC1=CN=CN1P(=O)(O)O)NC([*])=O
- methyl alpha-D-glucopyranoside (MNXM730507; chebi:320061), C7H14O6, charge 0, SMILES CO[C@H]1O[C@H](CO)[C@@H](O)[C@H](O)[C@H]1O
EC numbers: 2.7.1.199 (protein-N(pi)-phosphohistidine--D-glucose phosphotransferase)

The same reaction in each source database:
- SABIO-RK 11584: Protein N-phosphohistidine + alpha-Methyl-D-glucopyranoside = Protein histidine + alpha-Methyl-D-glucopyranoside 6-phosphate
